Organism: Staphylococcus aureus (strain N315)

Sub-pathway: L-methionine from L-homocysteine (MetE route)
Step 1 of 1: 5-methyltetrahydropteroyltriglutamate--homocysteine methyltransferase, gene metE (SA0344), UniProt P65343, EC 2.1.1.14
  5-methyltetrahydropteroyltri-L-glutamate + L-homocysteine = tetrahydropteroyltri-L-glutamate + L-methionine [RHEA:21196]
  Cofactors: Zn(2+)
  Evidence for the pathway: by sequence model

Pathway: L-methionine biosynthesis via de novo pathway (amino-acid biosynthesis) in Staphylococcus aureus (strain N315).
